WP9QY peptide
organism not stated, Comparative Toxicogenomics Database, MeSH C501648

WP9QY peptide results in decreased activity of protein:
- TNF (PMID 16042757)
